Organism: Homo sapiens
Source: HPA subcellular, additional location

Members (2):
- PELI1, PELI2

Category: Centriolar satellite;Centrosome;Cytosol;Intermediate filaments